Cofactor and Prosthetic Group Biosynthesis in Escherichia coli SE11 (part 2 of 2)
Subsystem of iECSE_1348, a genome-scale metabolic model of Escherichia coli SE11. It holds 228 reactions and 180 genes.

- 2 S-Adenosyl-L-methionine + Coproporphyrinogen III -> 2 CO2 + 2 5'-Deoxyadenosine + 2 L-Methionine + Protoporphyrinogen IX in the cytosol. Oxygen Independent coproporphyrinogen-III oxidase (EC 1.3.98.3, 1.3.99.22), encoded by ECSE_4150. Rhea 15425, 15427; KEGG R06895; MetaNetX MNXR96881.
- L-Glutamate + 2-Oxo-3-hydroxy-4-phosphobutanoate <-> 2-Oxoglutarate + O-Phospho-4-hydroxy-L-threonine in the cytosol. O-Phospho-4-hydroxy-L-threonine:2-oxoglutarate aminotransferase (EC 2.6.1.52), encoded by ECSE_0966. Rhea 16576, 16575; KEGG R05085; MetaNetX MNXR102169.
- 2-Oxoglutarate + H+ + Isochorismate -> 2-succinyl-5-enolpyruvyl-6-hydroxy-3-cyclohexene-1-carboxylate + CO2 in the cytosol. 2-succinyl-5-enolpyruvyl-6-hydroxy-3-cyclohexene-1-carboxylate synthase (EC 2.2.1.9), encoded by ECSE_2524. Rhea 25593, 25596; KEGG R08165; MetaNetX MNXR104329.
- 2-succinyl-5-enolpyruvyl-6-hydroxy-3-cyclohexene-1-carboxylate -> 2-Succinyl-6-hydroxy-2,4-cyclohexadiene-1-carboxylate + Pyruvate in the cytosol. 2-succinyl-6-hydroxy-2,4-cyclohexadiene 1-carboxylate synthase (EC 4.2.99.20), encoded by ECSE_2523. Rhea 25598, 25600; KEGG R08166; MetaNetX MNXR111742.
- 2-Succinyl-6-hydroxy-2,4-cyclohexadiene-1-carboxylate -> H2O + O-Succinylbenzoate in the cytosol. O-succinylbenzoate-CoA synthase (EC 4.2.1.113), encoded by ECSE_2521. Rhea 10196, 10199; KEGG R04031; MetaNetX MNXR108605.
- ATP + CoA + O-Succinylbenzoate -> AMP + Diphosphate + O-Succinylbenzoyl-CoA in the cytosol. O-succinylbenzoate-CoA ligase (EC 6.2.1.26), encoded by ECSE_2520. Rhea 17012, 17011; KEGG R04030; MetaNetX MNXR104612.
- H+ + O-Succinylbenzoyl-CoA -> 1,4-dihydroxy-2-napthoyl-CoA + H2O in the cytosol. 1,4-dihydroxy-2-napthoyl-CoA synthase, encoded by ECSE_2522. MetaNetX MNXR97412.
- 1,4-dihydroxy-2-napthoyl-CoA + H2O -> CoA + 1,4-Dihydroxy-2-naphthoate + H+ in the cytosol. 1,4-dihydroxy-2-napthoyl-CoA thioesterase, encoded by ECSE_0796. MetaNetX MNXR97413.
- O-Succinylbenzoyl-CoA -> CoA + 1,4-Dihydroxy-2-naphthoate in the cytosol. Naphthoate synthase (EC 4.1.3.36), encoded by ECSE_2522. Rhea 15526, 15528; KEGG R04150; MetaNetX MNXR102012.
- H2O + O-Phospho-4-hydroxy-L-threonine -> 4-Hydroxy-L-threonine + Phosphate in the cytosol. 4-Hydroxy-L-threonine synthase (EC 4.2.3.1), encoded by ECSE_0004. Rhea 30659, 30662; KEGG R05086; MetaNetX MNXR95024.
- 4-Hydroxy-L-threonine + ATP -> ADP + H+ + O-Phospho-4-hydroxy-L-threonine in the cytosol. 4-Hydroxy-L-threonine kinase (EC 2.7.1), encoded by ECSE_0003. Rhea 28788, 28790; MetaNetX MNXR95023.
- 5-amino-1-(5-phospho-D-ribosyl)imidazole + H2O + NAD+ -> 4-Amino-2-methyl-5-phosphomethylpyrimidine + 2 Formate + 3 H+ + NADH in the cytosol. 4-amino-2-methyl-5-phosphomethylpyrimidine synthetase, encoded by ECSE_4282. MetaNetX MNXR142626.
- 4-Amino-2-methyl-5-phosphomethylpyrimidine + ATP -> 2-Methyl-4-amino-5-hydroxymethylpyrimidine diphosphate + ADP in the cytosol. Phosphomethylpyrimidine kinase (EC 2.7.4.7), encoded by ECSE_2372. MetaNetX MNXR143305.
- 2-Methyl-4-amino-5-hydroxymethylpyrimidine diphosphate + H2O -> 4-Amino-2-methyl-5-phosphomethylpyrimidine + H+ + Phosphate in the cytosol. 2-Methyl-4-amino-5-hydroxymethylpyrimidine diphosphatase, encoded by ECSE_0472 or ECSE_1200. MetaNetX MNXR142616.
- L-Aspartate + H+ -> Beta-Alanine + CO2 in the cytosol. Aspartate 1-decarboxylase (EC 4.1.1.15, 4.1.1.11), encoded by ECSE_0131. Rhea 19500, 19499; KEGG R00489; MetaNetX MNXR96077.
- Beta-Alanine + ATP + (R)-Pantoate -> AMP + H+ + (R)-Pantothenate + Diphosphate in the cytosol. Pantothenate synthase (EC 6.3.2.1), encoded by ECSE_0133. Rhea 10914, 10913; KEGG R02473; MetaNetX MNXR102345.
- ATP + (R)-Pantothenate -> D-4'-Phosphopantothenate + ADP + H+ in the cytosol. Pantothenate kinase (EC 2.7.1.33), encoded by ECSE_4265. Rhea 16376, 16375; KEGG R03018; MetaNetX MNXR103050.
- D-4'-Phosphopantothenate + CTP + L-Cysteine -> N-((R)-4-Phosphopantothenoyl)-L-cysteine + CMP + H+ + Diphosphate in the cytosol. Phosphopantothenate-cysteine ligase (EC 6.3.2.5), encoded by ECSE_3919. Rhea 19399, 19400; KEGG R04231; MetaNetX MNXR103119.
- N-((R)-4-Phosphopantothenoyl)-L-cysteine + H+ -> CO2 + Pantetheine 4'-phosphate in the cytosol. Phosphopantothenoylcysteine decarboxylase (EC 4.1.1.36), encoded by ECSE_3919. Rhea 16793, 16796; KEGG R03269; MetaNetX MNXR103098.
- ATP + H+ + Pantetheine 4'-phosphate -> Dephospho-CoA + Diphosphate in the cytosol. Pantetheine-phosphate adenylyltransferase (EC 2.7.7.3), encoded by ECSE_3914. Rhea 19803, 19802; KEGG R03035; MetaNetX MNXR95892.
- ATP + Dephospho-CoA -> ADP + CoA + H+ in the cytosol. Dephospho-CoA kinase (EC 2.7.1.24), encoded by ECSE_0104. Rhea 18248, 18245; KEGG R00130; MetaNetX MNXR97762.
- ATP + Dephospho-CoA -> 2'-(5''-triphosphoribosyl)-3'-dephospho-CoA + Adenine in the cytosol. Triphosphoribosyl-dephospho-CoA synthase (EC 2.4.2.52), encoded by ECSE_0681. Rhea 15119, 15117; KEGG R09675; MetaNetX MNXR104920.
- L-Aspartate + Ubiquinone-8 -> H+ + Iminoaspartate + Ubiquinol-8 in the cytosol. L-aspartate oxidase, encoded by ECSE_2862. Rhea 28685, 28686; MetaNetX MNXR96091.
- Dihydroxyacetone phosphate + Iminoaspartate -> 2 H2O + Phosphate + Quinolinate in the cytosol. Quinolinate synthase (EC 2.5.1.72), encoded by ECSE_0803. Rhea 25889, 25891; KEGG R04292; MetaNetX MNXR103400.
- 2 H+ + 5-Phospho-alpha-D-ribose 1-diphosphate + Quinolinate -> CO2 + Nicotinate D-ribonucleotide + Diphosphate in the cytosol. Nicotinate-nucleotide diphosphorylase (carboxylating) (EC 2.4.2.19), encoded by ECSE_0109. Rhea 12735, 12733; KEGG R03348; MetaNetX MNXR101980.
- 5,6-Dimethylbenzimidazole + Nicotinate D-ribonucleotide -> N1-(5-Phospho-alpha-D-ribosyl)-5,6-dimethylbenzimidazole + H+ + Nicotinate in the cytosol. Nicotinate-nucleotide dimethylbenzimidazole phosphoribosyltransferase (EC 2.4.2.21), encoded by ECSE_2275. Rhea 11196, 11197; KEGG R04148; MetaNetX MNXR101979.
- N1-(5-Phospho-alpha-D-ribosyl)-5,6-dimethylbenzimidazole + H2O -> Phosphate + N1-(alpha-D-ribosyl)-5,6-dimethylbenzimidazole in the cytosol. Alpha-ribazole 5-phosphate phosphatase (EC 3.1.3.73), encoded by ECSE_0707. Rhea 24457, 24456; KEGG R04594; MetaNetX MNXR104116.
- Adenosine-GDP-cobinamide + N1-(alpha-D-ribosyl)-5,6-dimethylbenzimidazole -> Adenosylcobalamin + GMP + H+ in the cytosol. Adenosylcobalamin 5'-phosphate synthase (EC 2.7.8.26), encoded by ECSE_2276. KEGG R05223; MetaNetX MNXR95469.
- ATP + Cob(I)alamin + H+ <-> Adenosylcobalamin + Inorganic triphosphate in the cytosol. Cob(I)alamin adenosyltransferase (EC 2.5.1.17), encoded by ECSE_1318. KEGG R01492; MetaNetX MNXR96476.
- ATP + Cobinamide + H+ <-> Adenosyl cobinamide + Inorganic triphosphate in the cytosol. Cobinamide adenyltransferase (EC 2.5.1.17), encoded by ECSE_1318. MetaNetX MNXR96465.
- Adenosyl cobinamide + ATP -> Adenosyl cobinamide phosphate + ADP + H+ in the cytosol. Adenosyl cobinamide kinase (EC 2.7.1.156), encoded by ECSE_2277. KEGG R05221; MetaNetX MNXR95465.
- Adenosyl cobinamide phosphate + GTP + H+ -> Adenosine-GDP-cobinamide + Diphosphate in the cytosol. Adenosyl cobinamide phosphate guanyltransferase (EC 2.7.7.62), encoded by ECSE_2277. Rhea 22712, 22715; KEGG R05222; MetaNetX MNXR95216.
- N1-(5-Phospho-alpha-D-ribosyl)-5,6-dimethylbenzimidazole + Adenosine-GDP-cobinamide -> Adenosylcobalamin-phosphate + GMP + H+ in the cytosol. Adenosylcobalamin phosphate synthase, encoded by ECSE_2276. MetaNetX MNXR95468.
- Adenosylcobalamin-phosphate [cytosol] + H2O [periplasm] -> Adenosylcobalamin [cytosol] + Phosphate [periplasm]. Adenosylcobalamin phosphate phosphatase, encoded by ECSE_0707. MetaNetX MNXR95467.
- ATP + H2O + Nicotinate + 5-Phospho-alpha-D-ribose 1-diphosphate -> ADP + Nicotinate D-ribonucleotide + Phosphate + Diphosphate in the cytosol. Nicotinic acid mononucleotide pyrophosphorylase (EC 6.3.4.21), encoded by ECSE_0991. Rhea 36164, 36163; KEGG R01724; MetaNetX MNXR101909.
- L-Aspartate + Menaquinone 8 -> H+ + Iminoaspartate + Menaquinol 8 in the cytosol. L-aspartate oxidase, encoded by ECSE_2862. Rhea 29192, 29193; MetaNetX MNXR96092.
- L-Aspartate + Fumarate -> H+ + Iminoaspartate + Succinate in the cytosol. L-aspartate oxidase (EC 1.5.99), encoded by ECSE_2862. Rhea 30043, 30045; MetaNetX MNXR96093.
- L-Aspartate + O2 -> Hydrogen peroxide + H+ + Iminoaspartate in the cytosol. L-aspartate oxidase (EC 1.4.3.16), encoded by ECSE_2862. Rhea 25879, 25878; KEGG R00481; MetaNetX MNXR96094.
- Chorismate -> 4-Hydroxybenzoate + Pyruvate in the cytosol. Chorismate pyruvate lyase (EC 4.1.3.40), encoded by ECSE_4331. Rhea 16508, 16505; KEGG R01302; MetaNetX MNXR96711.
- GTP + H2O -> Cyclic pyranopterin monophosphate + Diphosphate in the cytosol. Cyclic pyranopterin monophosphate synthase (EC 4.1.99.18), encoded by ECSE_0835 and ECSE_0837. MetaNetX MNXR142714.
- D-Ribulose 5-phosphate -> 3,4-dihydroxy-2-butanone 4-phosphate + Formate + H+ in the cytosol. 3,4-Dihydroxy-2-butanone-4-phosphate synthase (EC 4.1.99.12), encoded by ECSE_3322. KEGG R07281; MetaNetX MNXR97178.
- 4-(1-D-Ribitylamino)-5-aminouracil + 3,4-dihydroxy-2-butanone 4-phosphate -> 6,7-Dimethyl-8-(1-D-ribityl)lumazine + 2 H2O + Phosphate in the cytosol. Riboflavin synthase (EC 2.5.1.9, 2.5.1.78), encoded by ECSE_1786. KEGG R04457; MetaNetX MNXR97501.
- 2 6,7-Dimethyl-8-(1-D-ribityl)lumazine -> 4-(1-D-Ribitylamino)-5-aminouracil + Riboflavin in the cytosol. Riboflavin synthase (EC 2.5.1.9), encoded by ECSE_0437. Rhea 20773, 20774; KEGG R00066; MetaNetX MNXR103430.
- H+ + NADPH + Riboflavin -> NADP+ + Reduced riboflavin in the cytosol. Flavin reductase (EC 1.5.1.41, 1.5.1.30), encoded by ECSE_4130 or (ECSE_3019 and ECSE_3020). Rhea 19378, 19379; KEGG R05707; MetaNetX MNXR99601.
- H+ + NADH + Riboflavin -> NAD+ + Reduced riboflavin in the cytosol. Flavin reductase (NAD) (EC 1.5.1.41, 1.5.1.36), encoded by ECSE_4130. Rhea 31458, 31457; KEGG R09750; MetaNetX MNXR99602.
- ATP + Riboflavin -> ADP + FMN + H+ in the cytosol. Riboflavin kinase (EC 2.7.1.26), encoded by ECSE_0023. Rhea 14360, 14359; KEGG R00549; MetaNetX MNXR103429.
- ATP + FMN + H+ -> FAD + Diphosphate in the cytosol. FMN adenylyltransferase (EC 2.7.7.2), encoded by ECSE_0023. Rhea 17239, 17240; KEGG R00161; MetaNetX MNXR95501.
- FMN + H+ + NADH -> Reduced FMN + NAD+ in the cytosol. FMN reductase (EC 1.5.1.41, 1.5.1.42, 1.5.1.36, 1.5.1.39, 1.5.1.-), encoded by ECSE_0998 or ECSE_4130. Rhea 21620, 21622; KEGG R05705; MetaNetX MNXR99607.
- FMN + H+ + NADPH -> Reduced FMN + NADP+ in the cytosol. FMN reductase (EC 1.5.1.38, 1.5.1.39, 1.5.1.-), encoded by ECSE_4130 or ECSE_0998 or (ECSE_3019 and ECSE_3020). Rhea 21625, 50759; KEGG R05706; MetaNetX MNXR99597.
- ATP + 1-deoxy-D-xylulose -> ADP + 1-deoxy-D-xylulose 5-phosphate + H+ in the cytosol. 1-Deoxy-D-xylulose kinase (EC 2.7.1), encoded by ECSE_3838. Rhea 27991, 27990; MetaNetX MNXR97832.
- D-Erythrose 4-phosphate + H2O + NAD+ <-> 4-Phospho-D-erythronate + 2 H+ + NADH in the cytosol. Erythrose 4-phosphate dehydrogenase (EC 1.2.1.72), encoded by ECSE_3191 or ECSE_1950. Rhea 12058, 12057; KEGG R01825; MetaNetX MNXR97842.
- 4-Phospho-D-erythronate + NAD+ <-> H+ + NADH + 2-Oxo-3-hydroxy-4-phosphobutanoate in the cytosol. Erythronate 4-phosphate (4per) dehydrogenase (EC 1.1.1.290), encoded by ECSE_2629. Rhea 18831, 18830; KEGG R04210; MetaNetX MNXR102495.
- 2,3-dihydroxybenzoylserine + H2O -> 2,3-Dihydroxybenzoate + L-Serine in the cytosol. 2,3-dihydroxybenzoylserine hydrolase, no gene assigned. MetaNetX MNXR97370.
- 2,3-Dihydro-2,3-dihydroxybenzoate + NAD+ <-> 2,3-Dihydroxybenzoate + H+ + NADH in the cytosol. 2,3-dihydro-2,3-dihydroxybenzoate dehydrogenase (EC 1.3.1.28), encoded by ECSE_0663. Rhea 23826, 23827; KEGG R01505; MetaNetX MNXR97368.
- 2,3-Dihydroxybenzoate + ATP + H+ -> (2,3-Dihydroxybenzoyl)adenylate + Diphosphate in the cytosol. 2,3-dihydroxybenzoate adenylate synthase (EC 2.7.7.58), encoded by ECSE_0661. Rhea 20231, 20229; KEGG R01504; MetaNetX MNXR97369.
- 3 (2,3-Dihydroxybenzoyl)adenylate + 3 L-seryl-AMP -> 6 AMP + Enterochelin + 9 H+ in the cytosol. Enterochelin synthase, encoded by ECSE_0648. Rhea 28566, 28569; MetaNetX MNXR97933.
- ATP + H+ + L-Serine <-> Diphosphate + L-seryl-AMP in the cytosol. (L-seryl)adenylate synthase, encoded by ECSE_0653. Rhea 28571, 28573; MetaNetX MNXR104332.
- FAD + H+ + NADH -> FADH2 + NAD+ in the cytosol. FAD reductase (EC 1.5.1.37, 1.5.1.36, 1.5.1.45), encoded by ECSE_4130. Rhea 30150, 30149; KEGG R09748; MetaNetX MNXR99215.
- FAD + H+ + NADPH -> FADH2 + NADP+ in the cytosol. FAD reductase (EC 1.5.1.45, 1.5.1.30), encoded by ECSE_3019 and ECSE_3020. Rhea 30154, 30151; KEGG R09520; MetaNetX MNXR99216.
- ATP + GDP -> AMP + H+ + Guanosine 3',5'-bis(diphosphate) in the cytosol. GDP diphosphokinase (EC 2.7.6.5), encoded by ECSE_3042 or ECSE_3932. Rhea 28098, 28101; MetaNetX MNXR100088.
- H2O + Guanosine 3',5'-bis(diphosphate) -> GDP + Diphosphate in the cytosol. Guanosine-3',5'-bis(diphosphate) 3'-diphosphatase (EC 3.1.7.2), encoded by ECSE_3932. Rhea 14254, 14255; KEGG R00336; MetaNetX MNXR103109.
- Reduced glutathione + H2O -> Cys Gly + L-Glutamate in the periplasm. Glutathione hydralase (periplasmic) (EC 3.4.19.13), encoded by ECSE_3713. Rhea 28809, 28808; KEGG R00494; MetaNetX MNXR100136.
- GTP + H2O -> 2-Amino-4-hydroxy-6-(erythro-1,2,3-trihydroxypropyl)dihydropteridine triphosphate + Formate + H+ in the cytosol. GTP cyclohydrolase I (EC 3.5.4.16), encoded by ECSE_2420. Rhea 17476, 17473; KEGG R00424; MetaNetX MNXR100453.
- 2-Amino-4-hydroxy-6-(erythro-1,2,3-trihydroxypropyl)dihydropteridine triphosphate + H2O -> Acetaldehyde + 6-carboxy-5,6,7,8-tetrahydropterin + H+ + Inorganic triphosphate in the cytosol. 6-carboxy-5,6,7,8-tetrahydropterin synthase (EC 4.1.2.50), encoded by ECSE_3021. Rhea 27969, 27968; KEGG R09959; MetaNetX MNXR95095.
- 6-carboxy-5,6,7,8-tetrahydropterin + H+ -> 7-deaza-7-carboxyguanine + Ammonium in the cytosol. 7-deaza-7-carboxyguanine synthase (EC 4.3.99.3), no gene assigned. Rhea 27974, 27976; KEGG R10002; MetaNetX MNXR96522.
- ATP + 7-deaza-7-carboxyguanine + Ammonium -> ADP + H2O + H+ + Phosphate + 7-cyano-7-carbaguanine in the cytosol. 7-cyano-7-carbaguanine synthase (EC 6.3.4.20), encoded by ECSE_0470. Rhea 27985, 27984; KEGG R09978; MetaNetX MNXR96492.
- 3 H+ + 2 NADPH + 7-cyano-7-carbaguanine -> 2 NADP+ + 7-aminomethyl-7-deazaguanine in the cytosol. 7-cyano-7-deazaguanine reductase (EC 1.7.1.13), encoded by ECSE_3054. Rhea 13410, 13411; KEGG R07605; MetaNetX MNXR96521.
- 2-Amino-4-hydroxy-6-(erythro-1,2,3-trihydroxypropyl)dihydropteridine triphosphate <-> Dihydromonapterin-triphosphate in the cytosol. Dihydroneopterin triphosphate 2'-epimerase (EC 5.1.99.), encoded by ECSE_2561. MetaNetX MNXR142300.
- 2-Amino-4-hydroxy-6-(erythro-1,2,3-trihydroxypropyl)dihydropteridine triphosphate + H2O -> Dihydroneopterin monophosphate + H+ + Diphosphate in the cytosol. Dihydroneopterin triphosphate pyrophosphatase (EC 3.6.1.67), encoded by ECSE_0101 or ECSE_2041. Rhea 25302, 25305; KEGG R04638; MetaNetX MNXR97680.
- Dihydroneopterin monophosphate + H2O -> Dihydroneopterin + Phosphate in the cytosol. Dihydroneopterin monophosphate dephosphorylase (EC 3.6.1.-), no gene assigned. Rhea 25308, 25309; KEGG R04621; MetaNetX MNXR126238.
- Dihydroneopterin <-> 6-hydroxymethyl dihydropterin + Glycolaldehyde in the cytosol. Dihydroneopterin aldolase reversible (EC 4.1.2.25), encoded by ECSE_3338. Rhea 10541, 10540; KEGG R03504; MetaNetX MNXR125603.
- 6-hydroxymethyl dihydropterin + ATP -> 6-hydroxymethyl-dihydropterin pyrophosphate + AMP + H+ in the cytosol. 6-hydroxymethyl-dihydropterin pyrophosphokinase (EC 2.7.6.3), encoded by ECSE_0142. Rhea 11413, 11412; KEGG R03503; MetaNetX MNXR100694.
- Dihydroneopterin <-> Dihydromonapterin in the cytosol. Dihydroneopterin epimerase, encoded by ECSE_3338. MetaNetX MNXR138236.
- Dihydromonapterin + H+ + NADPH -> NADP+ + Tetrahydromonapterin in the cytosol. Dihydromonapterin reductase, encoded by ECSE_1727. MetaNetX MNXR97405.
- GTP + 3 H2O -> 2,5-Diamino-6-(ribosylamino)-4-(3H)-pyrimidinone 5'-phosphate + Formate + 2 H+ + Diphosphate in the cytosol. GTP cyclohydrolase II (25drapp) (EC 3.5.4.25), encoded by ECSE_1327. Rhea 23707, 23705; KEGG R00425; MetaNetX MNXR100455.
- 2,5-Diamino-6-(ribosylamino)-4-(3H)-pyrimidinone 5'-phosphate + H2O + H+ -> 5-Amino-6-(5'-phosphoribosylamino)uracil + Ammonium in the cytosol. Diaminohydroxyphosphoribosylaminopryrimidine deaminase (25drapp) (EC 3.5.4.26), encoded by ECSE_0436. Rhea 21871, 21869; KEGG R03459; MetaNetX MNXR97435.
- 5-Amino-6-(5'-phosphoribosylamino)uracil + H+ + NADPH -> 5-Amino-6-(5'-phosphoribitylamino)uracil + NADP+ in the cytosol. 5-amino-6-(5-phosphoribosylamino)uracil reductase (EC 1.1.1.193), encoded by ECSE_0436. Rhea 17848, 17846; KEGG R03458; MetaNetX MNXR95898.
- 5-Amino-6-(5'-phosphoribitylamino)uracil + H2O -> 4-(1-D-Ribitylamino)-5-aminouracil + Phosphate in the cytosol. Pyrimidine phosphatase (EC 3.1.3.104, 3.1.3.-), no gene assigned. Rhea 25197, 25200; KEGG R07280; MetaNetX MNXR96145.
- ATP + GTP -> AMP + Guanosine 3'-diphosphate 5'-triphosphate + H+ in the cytosol. GTP diphosphokinase (EC 2.7.6.5), encoded by ECSE_3042. Rhea 22091, 22089; KEGG R00429; MetaNetX MNXR100457.
- Guanosine 3'-diphosphate 5'-triphosphate + H2O -> GTP + Diphosphate in the cytosol. Guanosine 3'-diphosphate 5'-triphosphate 3'-diphosphatase (EC 3.1.7.2), encoded by ECSE_3932. Rhea 33058, 33057; MetaNetX MNXR100094.
- Guanosine 3'-diphosphate 5'-triphosphate + H2O -> H+ + Phosphate + Guanosine 3',5'-bis(diphosphate) in the cytosol. Guanosine-5'-triphosphate,3'-diphosphate diphosphatase (EC 3.6.1.40, 3.6.1.11), encoded by ECSE_4061. Rhea 13074, 13073; KEGG R03409; MetaNetX MNXR100099.
- 4-Methyl-5-(2-hydroxyethyl)-thiazole + ATP -> 4-Methyl-5-(2-phosphoethyl)-thiazole + ADP + H+ in the cytosol. Hydroxyethylthiazole kinase (EC 2.7.1.50), encoded by ECSE_2373. Rhea 24213, 24215; KEGG R04448; MetaNetX MNXR100611.
- Chorismate <-> Isochorismate in the cytosol. Isochorismate synthase (EC 5.4.4.2), encoded by ECSE_2525. Rhea 18986, 18985; KEGG R01717; MetaNetX MNXR100784.
- H2O + Isochorismate -> 2,3-Dihydro-2,3-dihydroxybenzoate + Pyruvate in the cytosol. Isochorismatase (EC 3.3.2.1), encoded by ECSE_0662. Rhea 11112, 11115; KEGG R03037; MetaNetX MNXR100785.
- Chorismate -> Isochorismate in the cytosol. Isochorismate synthase (EC 5.4.4.2), encoded by ECSE_0660. Rhea 18986, 18985; KEGG R01717; MetaNetX MNXR100784.
- 4-Amino-5-hydroxymethyl-2-methylpyrimidine + ATP -> 4-Amino-2-methyl-5-phosphomethylpyrimidine + ADP + H+ in the cytosol. Hydroxymethylpyrimidine kinase (ATP) (EC 2.7.1.49), encoded by ECSE_2372 or ECSE_2709. MetaNetX MNXR143164.
- ATP + Lipoate -> Lipoyl-AMP + Diphosphate in the cytosol. Lipoate-ATP adenylate transferase (EC 6.3.1.20, 2.7.7.63), encoded by ECSE_4661. Rhea 12914, 12915; KEGG R07770; MetaNetX MNXR101081.
- Lipoyl-AMP -> AMP + Lipoate (protein bound) in the cytosol. Lipoyl-adenylate protein ligase, encoded by ECSE_4661. MetaNetX MNXR101080.
- H+ + Octanoyl-ACP (n-C8:0ACP) -> Acyl carrier protein + Octanoate (protein bound) in the cytosol. Lipoyl(octanoyl) transferase, encoded by ECSE_0697. MetaNetX MNXR101089.
- S-Adenosyl-L-methionine + Malonyl CoA -> S-Adenosyl-L-homocysteine + Malonyl-CoA methyl ester in the cytosol. Malonyl-CoA methyltransferase, encoded by ECSE_0830. Rhea 34900, 34899; MetaNetX MNXR101337.
- H+ + Malonyl-[acyl-carrier protein] + Malonyl-CoA methyl ester -> CO2 + CoA + 3-Oxo-glutaryl-[acyl-carrier protein] methyl ester in the cytosol. 3-Oxo-glutaryl-[ACP] methyl ester synthase, encoded by ECSE_1155. MetaNetX MNXR102161.
- H+ + NADPH + 3-Oxo-glutaryl-[acyl-carrier protein] methyl ester -> 3-Hydroxyglutaryl-[acyl-carrier protein] methyl ester + NADP+ in the cytosol. 3-Oxo-glutaryl-[ACP] methyl ester reductase, encoded by ECSE_1157. MetaNetX MNXR102160.
- 3-Hydroxyglutaryl-[acyl-carrier protein] methyl ester -> Enoylglutaryl-[acyl-carrier protein] methyl ester + H2O in the cytosol. 3-Oxo-glutaryl-[ACP] methyl ester dehydratase (EC 4.2.1.59), encoded by ECSE_0179. KEGG R10117; MetaNetX MNXR102159.
- Enoylglutaryl-[acyl-carrier protein] methyl ester + H+ + NADPH -> Glutaryl-[acyl-carrier protein] methyl ester + NADP+ in the cytosol. Enoylglutaryl-[ACP] methyl ester reductase (EC 1.3.1.10), encoded by ECSE_1340. KEGG R10118; MetaNetX MNXR97906.
- Glutaryl-[acyl-carrier protein] methyl ester + H+ + Malonyl-[acyl-carrier protein] -> Acyl carrier protein + CO2 + 3-Oxo-pimeloyl-[acyl-carrier protein] methyl ester in the cytosol. 3-Oxo-pimeloyl-[ACP] methyl ester synthase, encoded by ECSE_2632. MetaNetX MNXR102208.
- H+ + NADPH + 3-Oxo-pimeloyl-[acyl-carrier protein] methyl ester -> 3-Hydroxypimeloyl-[acyl-carrier protein] methyl ester + NADP+ in the cytosol. 3-Oxo-pimeloyl-[ACP] methyl ester reductase, encoded by ECSE_1157. MetaNetX MNXR102207.
- 3-Hydroxypimeloyl-[acyl-carrier protein] methyl ester -> Enoylpimeloyl-[acyl-carrier protein] methyl ester + H2O in the cytosol. 3-Oxo-pimeloyl-[ACP] methyl ester dehydratase (EC 4.2.1.59), encoded by ECSE_0179. KEGG R10121; MetaNetX MNXR102206.
- Enoylpimeloyl-[acyl-carrier protein] methyl ester + H+ + NADPH -> NADP+ + Pimeloyl-[acyl-carrier protein] methyl ester in the cytosol. Enoylpimeloyl-[ACP] methyl ester reductase (EC 1.3.1.10), encoded by ECSE_1340. KEGG R10122; MetaNetX MNXR97945.
- H2O + Pimeloyl-[acyl-carrier protein] methyl ester -> Methanol + Pimeloyl-[acyl-carrier protein] in the cytosol. Pimeloyl-[ACP] methyl ester esterase (EC 3.1.1.85), encoded by ECSE_3679. KEGG R09725; MetaNetX MNXR103041.
- 3-Methyl-2-oxobutanoate + H2O + 5,10-Methylenetetrahydrofolate -> 2-Dehydropantoate + 5,6,7,8-Tetrahydrofolate in the cytosol. 3-methyl-2-oxobutanoate hydroxymethyltransferase (EC 2.1.2.11), encoded by ECSE_0134. Rhea 11824, 11827; KEGG R01226; MetaNetX MNXR101702.
- 2-Dehydropantoate + H+ + NADPH -> NADP+ + (R)-Pantoate in the cytosol. 2-dehydropantoate 2-reductase (EC 1.1.1.169), encoded by ECSE_0447 or ECSE_4057. Rhea 16233, 16234; KEGG R02472; MetaNetX MNXR97779.
- H2O + NAD+ -> AMP + 2 H+ + NMN in the cytosol. NAD diphosphatase (EC 3.6.1.22, 3.6.1.9), encoded by ECSE_4284 or ECSE_2702. Rhea 11802, 11800; KEGG R00103; MetaNetX MNXR101861.
- ATP + H+ + NMN -> NAD+ + Diphosphate in the cytosol. Nicotinamide-nucleotide adenylyltransferase (EC 2.7.7.18, 2.7.7.1), encoded by ECSE_4665 or ECSE_0708. Rhea 21361, 21362; KEGG R00137; MetaNetX MNXR95841.
- H2O + NMN -> Ammonium + Nicotinate D-ribonucleotide in the cytosol. Nicotinamide-nucleotide amidase (EC 3.5.1.42), no gene assigned. Rhea 12402, 12400; KEGG R02322; MetaNetX MNXR101969.
- H2O + NMN -> H+ + Nicotinamide + Alpha-D-Ribose 5-phosphate in the cytosol. NMN nucleosidase (EC 3.2.2.14), no gene assigned. MetaNetX MNXR101971.
- H2O + Nicotinamide -> Nicotinate + Ammonium in the cytosol. Nicotinamidase (EC 3.5.1.19), encoded by ECSE_1939. Rhea 14545, 14547; KEGG R01268; MetaNetX MNXR101977.
- ATP + NAD+ -> ADP + H+ + NADP+ in the cytosol. NAD kinase (EC 2.7.1.23), encoded by ECSE_2898. Rhea 18631, 18632; KEGG R00104; MetaNetX MNXR101882.
- H2O + NAD+ -> ADPribose + H+ + Nicotinamide in the cytosol. NAD nucleosidase (EC 3.5.1.-, 3.2.2.5, 3.2.2.6), no gene assigned. Rhea 16304, 16302; KEGG R00102; MetaNetX MNXR101888.
- H2O + NADP+ -> NAD+ + Phosphate in the cytosol. NADP phosphatase (EC 3.1.3.2, 3.1.3.-, 3.1.3.1), no gene assigned. Rhea 28050, 28052; KEGG R00118; MetaNetX MNXR101798.
- ATP + Deamino-NAD+ + Ammonium -> AMP + H+ + NAD+ + Diphosphate in the cytosol. NAD synthase (nh3) (EC 6.3.5.1, 6.3.1.5), encoded by ECSE_1910. Rhea 21188, 21190; KEGG R00189; MetaNetX MNXR101897.
- ATP + H+ + Octanoate (n-C8:0) -> AMP + Octanoate (protein bound) + Diphosphate in the cytosol. Octanoate non-lipoylated apo domain ligase, encoded by ECSE_4661. MetaNetX MNXR102155.
- S-Adenosyl-L-methionine + NADPH + L-Tyrosine -> P-Cresol + 5'-Deoxyadenosine + Dehydroglycine + H+ + L-Methionine + NADP+ in the cytosol. Tyrosine lyase (EC 4.1.99.19), encoded by ECSE_4278. Rhea 26361, 26363; MetaNetX MNXR104993.
- ATP + Thiamin -> ADP + H+ + Thiamin monophosphate in the cytosol. Thiamine kinase (EC 2.7.1.89), encoded by ECSE_1171. MetaNetX MNXR138875.
- D-biotin d-sulfoxide + H+ + NADH -> Biotin + H2O + NAD+ in the cytosol. Biotin sulfoxide reductase, encoded by ECSE_3824. Rhea 30534, 30532; MetaNetX MNXR96325.
- H2O + NMN -> Phosphate + N Ribosylnicotinamide in the extracellular space. Nmn hydrolysis (EC 3.1.3.5, 3.1.3.-), encoded by ECSE_3021. Rhea 30816, 30818; KEGG R02323; MetaNetX MNXR101970.
- ATP + N Ribosylnicotinamide -> ADP + H+ + NMN in the cytosol. Ribosylnicotinamide kinase (EC 2.7.1.22), encoded by ECSE_4665. Rhea 14018, 14017; KEGG R02324; MetaNetX MNXR104069.
- D-biotin d-sulfoxide + H+ + NADPH -> Biotin + H2O + NADP+ in the cytosol. Biotin sulfoxide reductase (EC 1.-.-.-), encoded by ECSE_3824. Rhea 30538, 30537; KEGG R10127; MetaNetX MNXR96326.